Pyridoxine 5'-phosphate biosynthesis in Salmonella gallinarum

Class: Cofactor biosynthesis

Sub-pathway: pyridoxine 5'-phosphate from D-erythrose 4-phosphate
Step 3 of 5: Phosphoserine aminotransferase, gene serC, UniProt P62676, EC 2.6.1.52
  O-phospho-L-serine + 2-oxoglutarate = 3-phosphooxypyruvate + L-glutamate [RHEA:14329]
  4-(phosphooxy)-L-threonine + 2-oxoglutarate = (R)-3-hydroxy-2-oxo-4-phosphooxybutanoate + L-glutamate [RHEA:16573]
  Cofactors: pyridoxal 5'-phosphate
  Location: Cytoplasm
  Function: Catalyzes the reversible conversion of 3-phosphohydroxypyruvate to phosphoserine and of 3-hydroxy-2-oxo-4-phosphonooxybutanoate to phosphohydroxythreonine.
  Evidence for the pathway: by sequence model
